Pyrimidine Catabolism in an unnamed organism
Subsystem of Jerby2010_Liver_Metabolism (BioModels MODEL1009150002), a genome-scale metabolic model of an unnamed organism. It holds 9 reactions and 14 genes.

- 5,6-dihydrouracil + H2O => N-Carbamoyl-beta-alanine + H+ in the cytoplasm. dihydropyrimidinase (5,6-dihydrouracil) (EC 3.5.2.2), encoded by (1807.1) or (1809.1) or (1808.1).
- N-Carbamoyl-beta-alanine + H2O + 2 H+ => beta-Alanine + CO2 + Ammonium in the cytoplasm. b-ureidopropionase (EC 3.5.1.6), encoded by 51733.1.
- Phosphate + Uridine <=> alpha-D-Ribose 1-phosphate + Uracil in the cytoplasm. pyrimidine-nucleoside phosphorylase (uracil) (EC 2.4.2.2, 2.4.2.3), encoded by (7378.2) or (151531.1) or (7378.1).
- 5,6-dihydrouracil + NADP+ <=> H+ + NADPH + Uracil in the cytoplasm. dihydrouracil dehydrogenase (NADP) (EC 1.3.1.2), encoded by 1806.1.
- dTMP + H2O => Phosphate + Thymidine in the cytoplasm. 5'-nucleotidase (dTMP) (EC 3.1.3.35, 3.1.3.5, 3.1.3.89), encoded by 30833.1.
- Phosphate + Thymidine <=> 2-Deoxy-D-ribose 1-phosphate + Thymine in the cytoplasm. thymidine phosphorylase (EC 2.4.2.2, 2.4.2.4), encoded by 1890.1.
- dCMP + H2O => Deoxycytidine + Phosphate in the cytoplasm. 5'-nucleotidase (dCMP) (EC 3.1.3.5, 3.1.3.89), encoded by (93034.1) or (30833.1) or (93034.2).
- Deoxycytidine + H2O + H+ => Deoxyuridine + Ammonium in the cytoplasm. deoxycytidine deaminase (EC 3.5.4.5), encoded by (978.1) or (57379.1).
- dUMP + H2O => Deoxyuridine + Phosphate in the cytoplasm. 5'-nucleotidase (dUMP) (EC 3.1.3.5, 3.1.3.89), encoded by 30833.1.